Organism: Pyricularia oryzae (strain 70-15 / ATCC MYA-4617 / FGSC 8958) (Rice blast fungus) (Magnaporthe oryzae)

Member: Dol-P-Glc:Glc(2)Man(9)GlcNAc(2)-PP-Dol alpha-1,2-glucosyltransferase, gene ALG10, UniProt P0C147, EC 2.4.1.256
  an alpha-D-Glc-(1->3)-alpha-D-Glc-(1->3)-alpha-D-Man-(1->2)-alpha-D-Man-(1->2)-alpha-D-Man-(1->3)-[alpha-D-Man-(1->2)-alpha-D-Man-(1->3)-[alpha-D-Man-(1->2)-alpha-D-Man-(1->6)]-alpha-D-Man-(1->6)]-beta-D-Man-(1->4)-beta-D-GlcNAc-(1->4)-alpha-D-GlcNAc-diphospho-di-trans,poly-cis-dolichol + a di-trans,poly-cis-dolichyl beta-D-glucosyl phosphate => a alpha-D-Glc-(1->2)-alpha-D-Glc-(1->3)-alpha-D-Glc-(1->3)-alpha-D-Man-(1->2)-alpha-D-Man-(1->2)-alpha-D-Man-(1->3)-[alpha-D-Man-(1->2)-alpha-D-Man-(1->3)-[alpha-D-Man-(1->2)-alpha-D-Man-(1->6)]-alpha-D-Man-(1->6)]-beta-D-Man-(1->4)-beta-D-GlcNAc-(1->4)-alpha-D-GlcNAc-diphospho-di-trans,poly-cis-dolichol + a di-trans,poly-cis-dolichyl phosphate + H(+) [RHEA:29543]
  Location: Endoplasmic reticulum membrane; Multi-pass membrane protein
  Function: Dol-P-Glc:Glc(2)Man(9)GlcNAc(2)-PP-Dol alpha-1,2-glucosyltransferase that operates in the biosynthetic pathway of dolichol-linked oligosaccharides, the glycan precursors employed in protein asparagine (N)-glycosylation. The assembly of dolichol-linked oligosaccharides begins on the cytosolic side of the endoplasmic reticulum membrane and finishes in its lumen. The sequential addition of sugars to dolichol pyrophosphate produces dolichol-linked oligosaccharides containing fourteen sugars, including two GlcNAcs, nine mannoses and three glucoses. Once assembled, the oligosaccharide is transferred from the lipid to nascent proteins by oligosaccharyltransferases. In the lumen of the endoplasmic reticulum, adds the third and last glucose residue from dolichyl phosphate glucose (Dol-P-Glc) onto the lipid-linked oligosaccharide intermediate Glc(2)Man(9)GlcNAc(2)-PP-Dol to produce Glc(3)Man(9)GlcNAc(2)-PP-Dol.
  Evidence for the pathway: by similarity

Pathway: protein glycosylation (protein modification) in Pyricularia oryzae (strain 70-15 / ATCC MYA-4617 / FGSC 8958) (Rice blast fungus) (Magnaporthe oryzae).
